Possible Homo sapiens genes, matched automatically to the figure's text: PRKCE, ARRB2, GNA11, PRKCZ, MAPK3, CXCL8, MAP2K1, PRKCA, MAP2K2, MAPK1, IL6, GNA14, GNAQ, GNA12, PRKD3, PRKCQ, ROCK1, GNAL, GNAS, ROCK2, GNA15, GNA13, RHOA, PRKCD, PRKCI, PRKCG, PRKCH, PRKCB

Caption: Schematic diagram of effects of GB88 on PAR2-mediated signalling. GB88 activates (arrows) three of four PAR2-coupled pathways shown, and selectively inhibits (T arrow) the PAR2-Gq/11-Ca2+-PKC pathway.
Paper: Pathway-selective antagonism of proteinase activated receptor 2. J Y Suen, et al. Br J Pharmacol. 2014 Sep;171(17):4112-4124. PMC4243983, F7
Pathway figure: Effects of GB88 on PAR2-mediated signalling
